α-Cyano-5-phenyl-2,4-pentadienic acid
Type: synthetic organic

Targets:
- mitochondrial pyruvate carrier 1 [Mpc1] (inhibitor, inhibition; pIC50 6.7; rat; PMID 1156402)
- mitochondrial pyruvate carrier 2 [Mpc2] (inhibitor, inhibition; pIC50 6.7; rat; PMID 1156402)